# Thalassemia Minor
Organism: Homo sapiens
Source: DisGeNet, disease

Members (10):
CAD, DHODH, EPO, HAMP, HBA2, HBB, LCN2, TFR2, TFRC, UMPS